Pathway figure: Modulation of the Arginase Pathway in the Context of Microbial Pathogenesis: A Metabolic Enzyme Moonlighting as an Immune Modulator
Paper: Modulation of the Arginase Pathway in the Context of Microbial Pathogenesis: A Metabolic Enzyme Moonlighting as an Immune Modulator. Priyanka Das, et al. PLoS Pathog. 2010 Jun;6(6):e1000899. PMC2887468, F1
Possible Homo sapiens genes, matched automatically to the figure's text: FYN, SYNM, NOS2, ISYNA1, HOXD13, SFTPD, ODC1, SLC25A21, COL6A1, COL6A2, COL6A3, COL6A5, COL6A6, COL7A1, COL8A1, COL8A2, COL9A1, COL9A2, COL9A3, COL10A1, COL11A1, COL11A2, COL12A1, COL13A1, COL14A1, COL15A1, COL16A1, COL17A1, COL18A1, COL19A1, COL20A1, COL21A1, COL22A1, COL23A1, COL24A1, COL25A1, COL26A1, COL27A1, COL28A1, COL1A1, COL1A2, COL4A1, COL4A2, COL4A3, COL4A4, COL4A5, COL4A6, COL5A1, COL5A2, COL5A3

Caption: Only enzymes that directly use or produce arginine, ornithine, or citrulline are identified, and not all reactants and products are shown. Inhibition of specific enzymes is indicated by ⊥. DFMO, difluoromethyl ornithine; iNOS, inducible nitric oxide synthase; NO, nitric oxide; nor-NOHA, nor-Nω-hydroxy-l-arginine; OAT, ornithine aminotransferase; ODC, ornithine decarboxylase; PAMPs, pathogen-associated molecular patterns; Spd Syn, spermidine synthase; Spm Syn, spermine synthase.
